Data on one enzyme class from the literature (BRENDA)
Reaction: ATP + (indol-3-yl)acetate + L-lysine = ADP + phosphate + N6-[(indol-3-yl)acetyl]-L-lysine

Glass, N.L.; Kosuge, T. Cloning of the gene for indoleacetic acid-lysine synthetase from Pseudomonas syringae subsp. savastanoi (1986), J. Bacteriol., 166, 598-603.
Organisms: Pseudomonas savastanoi
Substrates and products: ATP + indoleacetate + L-Lys -> ADP + N6-[(indole-3-yl)acetyl]-L-Lys + phosphate
Cloning: expression in Escherichia coli

Hutzinger, O.; Kosuge, T. Microbial synthesis and degradation of indole-3-acetic acid III. The isolation and characterization of indole-3-acetyl-epsilon-L-lysine (1968), Biochemistry, 7, 601-605.
Organisms: Pseudomonas savastanoi
Natural substrates and products: ATP + indoleacetate + L-Lys -> ?
Substrates and products: ATP + indoleacetate + L-Lys -> ADP + N6-[(indole-3-yl)acetyl]-L-Lys + phosphate

Spena, A.; Prinsen, E.; Fladung, M.; Schulze, S.C.; van Onckelen, H. The indoleacetic acid-lysine synthetase gene of Pseudomonas syringae subsp. savastanoi induces developmental alterations in transgenic tobacco and potato plants (1991), Mol. Gen. Genet., 227, 205-212.
Organisms: Pseudomonas savastanoi
Natural substrates and products: ATP + indoleacetate + L-Lys -> ? (the indoleacetic acid-lysine synthetase gene of Pseudomonas syringae subsp. savastanoi induces developmental alterations in transgenic tobacco and potato plants)
Substrates and products: ATP + indoleacetate + L-Lys -> ADP + N6-[(indole-3-yl)acetyl]-L-Lys + phosphate

Savka, M.A.; Black, R.C.; Binns, A.N. Tobacco etch virus leader sequence enhances inducible indoleacetic acid-lysine synthetase activity in transgenic plants (2001), Plant Physiol. Biochem., 39, 631-641.
Organisms: Nicotiana tabacum
Substrates and products: transgenic plants constructed to control the IAA-lysine synthetase

Enzyme: EC 6.3.2.20: indoleacetate-lysine synthetase.
Class: Ligases > Forming carbon-nitrogen bonds > Acid—amino-acid ligases (peptide synthases)
Synonyms: IAA-lysine synthetase, Indoleacetic acid-lysine synthetase, N-(Indole-3-acetyl)-L-lysine synthetase
Savka 2001, Protein: cv. Wisconsin 38